MNXR117145: RXN-11774.c

Reaction: diphosphate (MNXM11) + manoyl oxide (MNXM19212) = 8-hydroxycopalyl diphosphate (MNXM4530)
Mass and charge balanced.
Compounds:
- diphosphate (MNXM11; chebi:33019), HO7P2, charge -3, SMILES [H]OP(=O)([O-])OP(=O)([O-])[O-]
- manoyl oxide (MNXM19212; metacycM:CPD-12748), C20H34O, charge 0, SMILES C=C[C@@]1(C)CCC2[C@@]3(C)CCCC(C)(C)C3CC[C@@]2(C)O1
- 8-hydroxycopalyl diphosphate (MNXM4530; chebi:64283), C20H35O8P2, charge -3, SMILES C/C(=C\COP(=O)([O-])OP(=O)([O-])[O-])CC[C@@H]1[C@@]2(C)CCCC(C)(C)[C@@H]2CC[C@@]1(C)O
EC numbers: 4.2.3.190 (manoyl oxide synthase)

The same reaction in each source database:
- MetaCyc RXN-11774: (13E)-8alpha-hydroxylabd-13-en-15-yl diphosphate => manoyl oxide + diphosphate
- ModelSEED rxn22128 (RXN-11774.c): (13E)-8alpha-hydroxylabda-13-en-15-yl diphosphate = PPi + H+ + manoyl oxide
